LiuQ - Ralstonia
Ralstonia, RegPrecise 3

Biological process: Branched-chain amino acid degradation
Regulator family: TetR
Regulator type: Transcription factor
Regulation mode: repressor
Genomes: Cupriavidus taiwanensis (3 genes); Ralstonia eutropha JMP134 (7 genes); Ralstonia metallidurans CH34 (4 genes); Ralstonia eutropha H16 (5 genes)
Most common sites: TTGAGTCAACCTCAA, TTGAGTTGTGCTCAA, TTGACCAACACTCAA, TTGAGCTACGCTCAA, TTGAGCGTAGCTCAA, TTGAGTGTTGGTCAA

Regulated gene orthologs, most conserved first:
- h16_A1971 (AMP-dependent synthetase and ligase): 1 of 4 genomes (H16_A1971)
- ivd2 (Isovaleryl-CoA dehydrogenase (EC 1.3.99.10)): 1 of 4 genomes (H16_A1972)
- h16_A1973 (Methylcrotonyl-CoA carboxylase biotin-containing subunit (EC 6.4.1.4)): 1 of 4 genomes (H16_A1973)
- h16_A1974 (Methylcrotonyl-CoA carboxylase carboxyl transferase subunit (EC 6.4.1.4)): 1 of 4 genomes (H16_A1974)
- h16_A1970 (Predicted branched-chain amino acid degradation regulator LiuQ, TetR family): 1 of 4 genomes (H16_A1970)
